Tetrahydrofolate interconversion in Zea mays (Maize)

Class: One-carbon metabolism

Member: Methylenetetrahydrofolate reductase (NADH) 1, UniProt Q9SE94, EC 1.5.1.54
  (6S)-5-methyl-5,6,7,8-tetrahydrofolate + NAD(+) = (6R)-5,10-methylene-5,6,7,8-tetrahydrofolate + NADH + H(+) [RHEA:19821] PMID:10593891
  Cofactors: FAD
  Regulation: Plant MTHFRs strongly prefer NADH over NADPH. Not inhibited by methionine or S-adenosylmethionine.
